Spemann organizer formation at the embryonic shield enabled by cftr Drer
Organism: Danio rerio
Type: Gene Ontology causal activity model

Activities:
1. activity of cftr [mutant phenotype: PMID 33063835]
   is causally upstream of or within Spemann organizer formation at the embryonic shield [mutant phenotype: PMID 33063835]

Gene products: cftr